Organism: Helicobacter pylori (strain J99 / ATCC 700824) (Campylobacter pylori J99)

Member: Phosphoheptose isomerase, gene gmhA (jhp_0791), UniProt Q9ZKZ1, EC 5.3.1.28
  2 D-sedoheptulose 7-phosphate = D-glycero-alpha-D-manno-heptose 7-phosphate + D-glycero-beta-D-manno-heptose 7-phosphate [RHEA:27489]
  Cofactors: Zn(2+)
  Location: Cytoplasm
  Function: Catalyzes the isomerization of sedoheptulose 7-phosphate in D-glycero-D-manno-heptose 7-phosphate.
Member: D-glycero-beta-D-manno-heptose-1,7-bisphosphate 7-phosphatase, gene gmhB (jhp_0794), UniProt Q9ZKY8, EC 3.1.3.82
  D-glycero-beta-D-manno-heptose 1,7-bisphosphate + H2O = D-glycero-beta-D-manno-heptose 1-phosphate + phosphate [RHEA:28518]
  Cofactors: Mg(2+), Zn(2+)
  Location: Cytoplasm
  Function: Converts the D-glycero-beta-D-manno-heptose 1,7-bisphosphate intermediate into D-glycero-beta-D-manno-heptose 1-phosphate by removing the phosphate group at the C-7 position.
Member: Bifunctional protein HldE, gene hldE (jhp_0792), UniProt Q9ZKZ0, EC 2.7.1.167, 2.7.7.70
  D-glycero-beta-D-manno-heptose 7-phosphate + ATP = D-glycero-beta-D-manno-heptose 1,7-bisphosphate + ADP + H(+) [RHEA:27473]
  D-glycero-beta-D-manno-heptose 1-phosphate + ATP + H(+) = ADP-D-glycero-beta-D-manno-heptose + diphosphate [RHEA:27465]

Pathway: LPS core biosynthesis (bacterial outer membrane biogenesis) in Helicobacter pylori (strain J99 / ATCC 700824) (Campylobacter pylori J99).
